One subsystem of yeast-GEM, a genome-scale metabolic model of Saccharomyces cerevisiae S288C, version 9.1.1: 34 reactions and 46 genes.

1. mitochondrial alcohol dehydrogenase, EC 1.1.1.1
   acetaldehyde + H+ + NADH → ethanol + NAD  (mitochondrion)
   Genes: ADH4 or ADH3
   Evidence: PMID 12499363
   KEGG R00754; MetaNetX MNXR95725

2. aldehyde dehydrogenase (acetylaldehyde, NAD), EC 1.2.1.5
   acetaldehyde + H2O + NAD → acetate + 2 H+ + NADH  (mitochondrion)
   Genes: ALD4
   Evidence: PMID 15256563
   KEGG R00710; MetaNetX MNXR95749

3. D-fructose 1-phosphate D-glyceraldehyde-3-phosphate-lyase, EC 4.1.2.13
   D-fructose 1-phosphate ⇌ D-glyceraldehyde + dihydroxyacetone phosphate  (cytoplasm)
   Genes: FBA1
   KEGG R02568; MetaNetX MNXR99460

4. fructose-bisphosphate aldolase, EC 4.1.2.13
   D-fructose 1,6-bisphosphate ⇌ dihydroxyacetone phosphate + glyceraldehyde 3-phosphate  (cytoplasm)
   Genes: FBA1
   Evidence: PMID 8435847
   MetaNetX MNXR124532

5. sedoheptulose 1,7-bisphosphate D-glyceraldehyde-3-phosphate-lyase, EC 4.1.2.13
   sedoheptulose 1,7-bisphosphate ⇌ D-erythrose 4-phosphate + dihydroxyacetone phosphate  (cytoplasm)
   Genes: FBA1
   KEGG R01829; MetaNetX MNXR99461

6. triose-phosphate isomerase, EC 5.3.1.1
   dihydroxyacetone phosphate ⇌ glyceraldehyde 3-phosphate  (cytoplasm)
   Genes: TPI1
   Evidence: PMID 6759603
   KEGG R01015; MetaNetX MNXR146573

7. glyceraldehyde-3-phosphate dehydrogenase, EC 1.2.1.12
   glyceraldehyde 3-phosphate + NAD + phosphate ⇌ 1,3-bisphospho-D-glycerate + H+ + NADH  (cytoplasm)
   Genes: TDH3 or TDH1 or TDH2
   Evidence: PMID 3905788
   KEGG R01061; MetaNetX MNXR100040

8. diphosphoglyceromutase, EC 5.4.2.11
   1,3-bisphospho-D-glycerate ⇌ 2,3-bisphospho-D-glyceric acid + H+  (cytoplasm)
   Genes: GPM1
   Evidence: PMID 6313356
   KEGG R01662; MetaNetX MNXR107112

9. phosphoglycerate kinase, EC 2.7.2.3
   1,3-bisphospho-D-glycerate + ADP ⇌ 3-phosphonato-D-glycerate(3-) + ATP  (cytoplasm)
   Genes: PGK1
   Evidence: PMID 6347186
   KEGG R01512; MetaNetX MNXR102538

10. phosphoglycerate mutase, EC 5.4.2.11
   3-phosphonato-D-glycerate(3-) ⇌ 2-phospho-D-glyceric acid  (cytoplasm)
   Genes: YOR283W or GPM1
   Evidence: PMID 3033435
   KEGG R01518; MetaNetX MNXR102547

11. enolase, EC 4.2.1.11
   2-phospho-D-glyceric acid ⇌ H2O + phosphoenolpyruvate  (cytoplasm)
   Genes: ERR2 or ENO1 or ENO2 or ERR3 or ERR1
   Evidence: PMID 7520111
   KEGG R00658; MetaNetX MNXR97932

12. pyruvate kinase, EC 2.7.1.40
   ADP + H+ + phosphoenolpyruvate → ATP + pyruvate  (cytoplasm)
   Genes: CDC19 or PYK2
   Evidence: PMID 6185493
   KEGG R00200; MetaNetX MNXR103371

13. pyruvate decarboxylase, EC 4.1.1.-, 4.1.1.1, 4.1.1.43, 4.1.1.74
   H+ + pyruvate → acetaldehyde + CO2  (cytoplasm)
   Genes: PDC6 or PDC1 or PDC5
   KEGG R00224; MetaNetX MNXR103379

14. aldehyde dehydrogenase (acetaldehyde, NADP), EC 1.2.1.4
   acetaldehyde + H2O + NADP(+) → acetate + 2 H+ + NADPH  (cytoplasm)
   Genes: ALD6
   Evidence: PMID 15256563
   KEGG R00711; MetaNetX MNXR95750

15. pyruvate decarboxylase (acetoin-forming), EC 4.1.1.-, 4.1.1.1, 4.1.1.43, 4.1.1.74
   acetaldehyde + H+ + pyruvate → (R)-acetoin + CO2  (cytoplasm)
   Genes: PDC6 or PDC1 or PDC5
   Evidence: PMID 12902239
   MetaNetX MNXR151346

16. alcohol dehydrogenase, (acetaldehyde to ethanol), EC 1.1.1.1
   acetaldehyde + H+ + NADH → ethanol + NAD  (cytoplasm)
   Genes: ADH5 or ADH1
   Evidence: PMID 12499363
   KEGG R00754; MetaNetX MNXR95725

17. alcohol dehydrogenase (ethanol to acetaldehyde), EC 1.1.1.1
   ethanol + NAD → acetaldehyde + H+ + NADH  (cytoplasm)
   Genes: ADH2
   Evidence: PMID 12702265
   KEGG R00754; MetaNetX MNXR95725

18. acetaldehyde dehydrogenase, EC 1.2.1.3
   acetaldehyde + H2O + NAD → acetate + 2 H+ + NADH  (cytoplasm)
   Genes: HFD1 or ALD2 or ALD5 or ALD4
   KEGG R00710; MetaNetX MNXR95749
   Note: MetaNetX ID curated (PR #220) | KEGG ID curated (PR #220) | model.S(601,851) curated (PR #222)

19. hexokinase (D-fructose:ATP), EC 2.7.1.1
   ATP + D-fructose → ADP + D-fructose 6-phosphate + H+  (cytoplasm)
   Genes: NGK1 or HXK1 or HXK2
   KEGG R00760; MetaNetX MNXR106668

20. glucose-6-phosphate isomerase, EC 5.3.1.9
   D-glucose 6-phosphate ⇌ D-fructose 6-phosphate  (cytoplasm)
   Genes: PGI1
   Evidence: PMID 8435847
   KEGG R00771; MetaNetX MNXR106678
   Note: alternative MetaNetX ID MNXR130328 (PR #220)

21. phosphofructokinase, EC 2.7.1.11
   ATP + D-fructose 6-phosphate → ADP + D-fructose 1,6-bisphosphate + H+  (cytoplasm)
   Genes: PFK1 and PFK2
   Evidence: PMID 3007939
   KEGG R00756; MetaNetX MNXR106666

22. fructose-bisphosphatase, EC 3.1.3.11
   D-fructose 1,6-bisphosphate + H2O → D-fructose 6-phosphate + phosphate  (cytoplasm)
   Genes: FBP1
   KEGG R00762; MetaNetX MNXR106670
   Note: alternative MetaNetX ID MNXR144209 (PR #220)

23. hexokinase (D-glucose:ATP), EC 2.7.1.1, 2.7.1.2
   ATP + D-glucose → ADP + D-glucose 6-phosphate + H+  (cytoplasm)
   Genes: NGK1 or GLK1 or HXK1 or HXK2 or EMI2
   Evidence: PMID 6394965
   KEGG R00299; MetaNetX MNXR100612

24. hexokinase (D-mannose:ATP), EC 2.7.1.1
   ATP + D-mannose → ADP + D-mannose 6-phosphate + H+  (cytoplasm)
   Genes: NGK1 or HXK1 or HXK2
   KEGG R01326; MetaNetX MNXR95795

25. phosphoenolpyruvate carboxykinase, EC 4.1.1.49
   ATP + oxaloacetate → ADP + CO2 + phosphoenolpyruvate  (cytoplasm)
   Genes: PCK1
   KEGG R00341; MetaNetX MNXR103099

26. pyruvate dehydrogenase, EC 1.2.4.1, 1.8.1.4, 2.3.1.12
   CoA + NAD + pyruvate → acetyl-CoA + CO2 + NADH  (mitochondrion)
   Genes: PDB1 and PDA1 and LPD1 and PDX1 and LAT1
   Evidence: PMID 8433986
   KEGG R00209; MetaNetX MNXR102425

27. sedoheptulose bisphosphatase, EC 3.1.3.37
   H2O + sedoheptulose 1,7-bisphosphate → phosphate + sedoheptulose 7-phosphate  (cytoplasm)
   Genes: SHB17
   Evidence: PMID 21663798, 22672422
   KEGG R01845; MetaNetX MNXR104279
   Note: model.S(610,855) curated (PR #222)

28. ATP:D-fructose 6-phosphotransferase, EC 2.7.1.1
   ATP + D-fructose → ADP + H+ + beta-D-Fructose 6-phosphate  (cytoplasm)
   Genes: NGK1
   KEGG R00867; MetaNetX MNXR100614
   Note: added after new annotation (PR #142)

29. ATP:alpha-D-glucose 6-phosphotransferase, EC 2.7.1.1
   ATP + alpha-D-Glucose → ADP + H+ + alpha-D-Glucose 6-phosphate  (cytoplasm)
   Genes: NGK1
   KEGG R01786; MetaNetX MNXR100284
   Note: added after new annotation (PR #142)

30. alpha-D-Glucose 6-phosphate ketol-isomerase, EC 5.1.3.15
   alpha-D-Glucose 6-phosphate ⇌ beta-D-Glucose 6-phosphate  (cytoplasm)
   Genes: YMR099C
   KEGG R02739; MetaNetX MNXR99911
   Note: added after new annotation (PR #142)

31. ATP:D-glucosamine 6-phosphotransferase, EC 2.7.1.1
   ATP + D-Glucosamine → ADP + alpha-D-glucosamine 6-phosphate + H+  (cytoplasm)
   Genes: NGK1
   KEGG R01961; MetaNetX MNXR100613
   Note: added after new annotation (PR #142)

32. ATP:D-fructose 6-phosphotransferase, EC 2.7.1.1
   ATP + beta-D-Fructose → ADP + H+ + beta-D-Fructose 6-phosphate  (cytoplasm)
   Genes: NGK1
   KEGG R03920; MetaNetX MNXR95167
   Note: added after new annotation (PR #142)

33. D-glucose 1-epimerase, EC 5.1.3.3
   alpha-D-Glucose ⇌ beta-D-Glucose  (cytoplasm)
   Genes: GAL10
   Rhea 10264; KEGG R01602; MetaNetX MNXR107082
   Note: New rxns from databases curation (PR #304)

34. ATP:beta-D-glucose 6-phosphotransferase, EC 2.7.1.1
   ATP + beta-D-Glucose → ADP + H+ + beta-D-Glucose 6-phosphate  (cytoplasm)
   Genes: NGK1
   KEGG R01600; MetaNetX MNXR107081
   Note: added after new annotation (PR #142)

Subsystem: Glycolysis / gluconeogenesis